Organism: Homo sapiens
Category: Metabolite Pathway / Metabolic

Compounds and other labels in the diagram
Amino acids; Protein

Pathway: Onartuzumab Drug Metabolism (SMP0128959)